Relations of Homo sapiens MIR6800 in Comparative Toxicogenomics Database, through Pathway Commons

MIR6800 is affected by decabromodiphenyl ether [PMID 34166751].